A lipid-related gene of Mus musculus (LIPID MAPS Proteome Database).

Function: Transports retinoic acid to the nucleus. Regulates the access of retinoic acid to the nuclear retinoic acid receptors. {ECO:0000269 PubMed:10490651}.
Induction: By retinoic acid.
Ptm: Sumoylated in response to retinoic acid binding, sumoylation is critical for dissociation from ER and subsequent nuclear translocation.
Similarity: Belongs to the calycin superfamily. Fatty-acid binding protein (FABP) family. {ECO:0000305}.
Subcellular Location: Cytoplasm {ECO:0000269 PubMed:10490651}. Endoplasmic reticulum {ECO:0000250}. Nucleus {ECO:0000269 PubMed:10490651}. Note=Upon ligand binding, a conformation change exposes a nuclear localization motif and the protein is transported into the nucleus.
Subunit: Interacts with importin alpha (By similarity). Interacts with RXR and RARA. {ECO:0000250}.
Tissue Specificity: Embryo and skin of adult mouse.
Reactome pathways: Import of palmitoyl-CoA into the mitochondrial matrix; Pyruvate metabolism; Regulation of pyruvate dehydrogenase (PDH) complex
GO function: retinal binding (IEA); retinoic acid binding (IDA); retinol binding (IEA); transporter activity (IEA)
GO process: embryonic forelimb morphogenesis (IMP); retinoic acid biosynthetic process (IEA); retinoic acid metabolic process (IDA)
GO component: cytoplasm (IDA); cytosol (IEA); endoplasmic reticulum (IEA); extracellular vesicular exosome (IEA); nucleus (IEA)
Domains: Calycin; Calycin-like; Cytosolic fatty-acid binding; Lipocalin/cytosolic fatty-acid binding domain

Name of this entry: Crabp2, cellular retinoic acid binding protein II (Mus musculus).